Ankrah2021 - Genome scale metabolic model of Drosophila gut microbe Acetobacter tropicalis (BioModels MODEL2002040004): Pantothenate and CoA biosynthesis
Organism: Acetobacter tropicalis
1 reaction and 1 gene.

1. Acyl-carrier protein synthase (ACPS1), EC 2.7.8.7
   apoprotein + CoA => acyl carrier protein + H+ + Adenosine 3,5-bisphosphate  (cytoplasm)
   Genes: AtDm6_0700